MNXR114602: reaction in the MetaNetX namespace

Reaction: Antibiotic JI-20B = gentamycin C2
Not balanced or not checked.
Compounds:
- Antibiotic JI-20B (MNXM42251; chebi:81282), C20H41N5O9, charge 0, SMILES CN[C@@H]1[C@@H](O)[C@@H](O[C@@H]2[C@@H](O)[C@H](O[C@H]3O[C@H]([C@@H](C)N)[C@@H](O)[C@H](O)[C@H]3N)[C@@H](N)C[C@H]2N)OC[C@]1(C)O
- gentamycin C2 (MNXM738026; chebi:231949), C20H46N5O7, charge 5, SMILES C[NH2+][C@@H]1[C@@H](O)[C@@H](O[C@@H]2[C@@H](O)[C@H](O[C@H]3O[C@H]([C@@H](C)[NH3+])CC[C@H]3[NH3+])[C@@H]([NH3+])C[C@H]2[NH3+])OC[C@]1(C)O

The same reaction in each source database:
- KEGG R11304: Antibiotic JI-20B <=> Gentamicin C2
